POLR2B (Homo sapiens): relations recorded in Comparative Toxicogenomics Database
Gene-to-gene relations here were derived automatically, often by joining two papers through a shared chemical. They need not mean that one gene acts on the other.

POLR2B has its expression controlled by FGF2 [PMID 37664457].
POLR2B is affected by 17beta-estradiol [PMID 16514628]; 2,4,6-tribromophenol [PMID 31675489]; 2,4-dibromophenyl 2,4,6-tribromophenyl ether [PMID 31675489]; Benzo[ghi]perylene [PMID 35182551]; N(alpha)-methyl-L-tryptophan [PMID 31054353]; Resveratrol [PMID 23557933]; afimoxifene [PMID 16514628]; aristolochic acid A [PMID 33212167]; atrazine [PMID 22378314, 25929836]; benzene [PMID 19162166]; bisphenol A [PMID 37567409]; decabromodiphenyl ether [PMID 31675489]; dicrotophos [PMID 28302478]; fulvestrant [PMID 16514628]; geldanamycin [PMID 30166341]; ivermectin [PMID 32959892]; leflunomide [PMID 28988120]; nickel atom [PMID 23195993]; ozone [PMID 35430440]; raloxifene hydrochloride [PMID 16514628]; ribonucleotide; testosterone [PMID 33359661].